Curated chemical-gene interactions, Comparative Toxicogenomics Database
Organism: organism not stated

Effects on cell and tissue processes:
- 3-(2-ethylphenoxy)-1-(1,2,3,4-tetrahydronaphth-1-ylamino)-2-propanol oxalate inhibits the reaction [the compound results in increased lipid catabolic process], in Adipocytes, White (PMID 10344530)
- Bupranolol inhibits the reaction [the compound results in increased lipid catabolic process], in Adipocytes, White (PMID 10344530)
- CGP 20712A inhibits the reaction [the compound results in increased lipid catabolic process], in Adipocytes, White (PMID 10344530)
- ICI 118551 inhibits the reaction [the compound results in increased lipid catabolic process], in Adipocytes, White (PMID 10344530)

Compound: Octopamine (MeSH D009655)
